Organism: Kineococcus radiotolerans (strain ATCC BAA-149 / DSM 14245 / SRS30216)

Sub-pathway: L-kynurenine from L-tryptophan
Step 1 of 2: Tryptophan 2,3-dioxygenase, gene kynA (Krad_1864), UniProt A6W961, EC 1.13.11.11
  L-tryptophan + O2 = N-formyl-L-kynurenine [RHEA:24536]
  Cofactors: heme
  Function: Heme-dependent dioxygenase that catalyzes the oxidative cleavage of the L-tryptophan (L-Trp) pyrrole ring and converts L-tryptophan to N-formyl-L-kynurenine. Catalyzes the oxidative cleavage of the indole moiety.
  Evidence for the pathway: by sequence model

Pathway: L-tryptophan degradation via kynurenine pathway (amino-acid degradation) in Kineococcus radiotolerans (strain ATCC BAA-149 / DSM 14245 / SRS30216).
